Pathway figure: Signaling mechanism of IL-17F expression in bronchial epithelial cells
Paper: Potential Involvement of IL-17F in Asthma. Kyoko Ota, et al. J Immunol Res. 2014;2014:602846. PMC4009148, F3
Automatic matches of the figure's words to Homo sapiens gene names (unchecked): SDCBP2, IL17F, IL1RAP, IL33, MAPK1, MAPK3

Caption: Signaling mechanism of IL-17F expression in bronchial epithelial cells. Bronchial epithelial cells are a novel cell source of IL-17F. The expression of IL-17F is induced by IL-33. IL-33 binds to its receptor, ST2, and then the ERK1/2-MSK1 signaling pathway is activated. However, other stimuli inducing IL-17F and their signaling pathways are largely unknown.
